SBML model, repository sybila/biodivine-boolean-models: HIV-1 interactions with T Cell Signalling Pathway (part 4 of 4)

Publication: PMID 25431332

Motivation: Human immunodeficiency virus type 1 (HIV-1) hijacks host cellular processes to replicate within its host. Through interactions with host proteins, it perturbs and interrupts signaling pathways that alter key cellular functions. Although networks of viral–host interactions have been relatively well characterized, the dynamics of the perturbation process is poorly understood. Dynamic models of infection have the potential to provide insights into the HIV-1 host interaction. Results: We employed a logical signal flow network to model the dynamic interactions between HIV-1 proteins and key human signal transduction pathways necessary for activation of CD4+ T lymphocytes. We integrated viral–host interaction and host signal transduction data into a dynamic logical model comprised of 137 nodes (16 HIV-1 and 121 human proteins) and 336 interactions collected from the HIV-1 Human Interaction Database. The model reproduced expected patterns of T-cell activation, co-stimulation and co-inhibition. After simulations, we identified 26 host cell factors, including MAPK1&3, Ikkb-Ikky-Ikka and PKA, which contribute to the net activation or inhibition of viral proteins. Through in silico knockouts, the model identified a further nine host cell factors, including members of the PI3K signalling pathway that are essential to viral replication. Simulation results intersected with the findings of three siRNA gene knockout studies and identified potential drug targets. Our results demonstrate how viral infection causes the cell to lose control of its signalling system. Logical Boolean modelling therefore provides a useful approach for analysing the dynamics of host–viral interactions with potential applications for drug discovery.

- capsid: level 1 if S_119 = 1 or S_5 = 1; otherwise 0
   inputs: PKA (activates), STAT (activates)
   STAT positively regulates capsid [1, 2]. PKA positively regulates capsid [1, 3].
- PKCth: level 1 if S_127 = 1 and S_96 = 1 and (S_61 = 1 or S_122 = 1) or S_29 = 1 or S_36 = 1; otherwise 0
   inputs: VAV3 (activates), PDPK1 (activates), DAG (activates), VAV1 (activates), gp41 (inhibits), nef (inhibits), AKT (activates), gp160 (activates)
   DAG and PDPK1 work in conjunction with either VAV1 or VAV3 to positively regulate PKCth [1, 2, 3]. AKT positively regulates PKCth [1, 4]. Gp160 positively regulates PKCth [1, 5]. Gp41 inhibits PKCth [1, 6]. Nef inhibits PKCth [1, 7, 8].
- RAS: level 1 if S_118 = 1 and S_105 = 1 and S_90 = 1 or S_136 = 1 and S_105 = 1 and S_118 = 1 or S_135 = 1; otherwise 0
   inputs: RASGRP1 (activates), GRB2 (activates), SHC (activates), RASA (inhibits), LAT (activates), SOS (activates)
   RASGRP1 activates RAS [1, 2, 3]. GRB2 in conjunction with SOS and LAT activates RAS [1, 4, 5]. SHC in conjunction with GRB2 and SOS positively regulate RAS [1, 7, 8]. RASA inhibits RAS [1, 6].
- LCK: level 1 if S_69 = 1 or S_44 = 1 or S_17 = 1 and S_87 = 1 and not (S_30 = 1 or S_124 = 1) or S_29 = 1; otherwise 0
   inputs: CSK (inhibits), CBL (inhibits), tat (activates), gp120 (dual effect), CD4 (activates), PTPN6_SHP1 (inhibits), gp41 (inhibits), nef (inhibits), CD45 (activates), gp160 (activates)
   gp160 activates LCK [1, 6]. gp120 activates LCK [1, 7, 8, 9]. Tat activates LCK [1, 16]. CD45 in conjunction with CD4 positively regulate, while either CSK or PTPN6_SHP1 negatively regulate LCK [1, 2]. CSK independently negatively regulates LCK [1, 3, 4]. CBL inhibits LCK [1, 5]. gp120 inhibits LCK [1, 10, 11, 12]. gp41 inhibits LCK [1, 13]. nef inhibits LCK [1, 14, 15].
- PAG: level 1 if S_45 = 1 or S_121 = 1; otherwise 0
   inputs: FYN (activates), TCR (activates)
   TCR positively regulates PAG [1, 2]. Fyn positively regulates PAG [1, 3, 4].
- DOCK2_CRK_ELMO1: level 1 if S_4 = 1 or S_43 = 1; otherwise 0
   inputs: Src (activates), nef (activates)
   Src positively regulates DOCK2_CRK_ELMO1 [1, 2]. nef positively regulates DOCK2_CRK_ELMO1 [1, 3].
- RPS6KA1_RSK: level 1 if S_76 = 1; otherwise 0
   inputs: MAPK1_3_Erk (activates)
   MAPK1_3_Erk positively regulates RPS6KA1_RSK [1, 2].
- SH3BP2: level 1 if S_37 = 1 and S_90 = 1; otherwise 0
   inputs: ZAP70 (activates), LAT (activates)
   LAT in conjunction with ZAP70 positively regulate SH3BP2 [1, 2].
- gp160: level 1 if not (S_18 = 1); otherwise 0
   inputs: DLGH1 (inhibits)
   DLGH1 inhibits gp160 [1, 2].
- CSK: level 1 if S_25 = 1; otherwise 0
   inputs: PAG (activates)
   PAG activates CSK [1, 2].
- CDKN1A_p21: level 1 if S_44 = 1 or S_69 = 1 or S_104 = 1; otherwise 0
   inputs: gp120 (activates), tat (activates), vpr (activates), AKT (inhibits)
   Tat positively regulates CDKN1A_p21 [1, 5]. Vpr positively regulates CDKN1A_p21 [1, 6]. AKT inhibits CDKN1A_p21 [1, 2, 3]. Gp120 inhibits CDKN1A_p21 [1, 4].
- CRK: level 1 if S_37 = 1; otherwise 0
   inputs: ZAP70 (activates)
   ZAP70 positively regulates CRK [1, 2].
- rt: level 1 if S_12 = 1 or S_53 = 1 or S_76 = 1 or S_39 = 1 or S_21 = 1 or S_11 = 1; otherwise 0
   inputs: PKCth (activates), PKCB_D (activates), MAPK1_3_Erk (activates), PRKCZ (activates), MAP2K1_2_MEK1_2 (activates), NFAT (activates)
   MAPK1_3_Erk activates rt [1, 2]. MAP2K1_2_MEK1_2 activates rt [1, 2]. NFAT_Erk activates rt [1, 3]. PRKCZ activates rt [1, 4].  PKCB_D activates rt [1, 4]. PKCth activates rt [1, 4, 5].
- cAMP: level 1 if S_114 = 1 or S_48 = 1; otherwise 0
   inputs: AC (activates), matrix (activates)
   AC activates cAMP [1, 2, 3, 4]. Matrix activates cAMP [1, 5].
- NCK: level 1 if S_121 = 1; otherwise 0
   inputs: TCR (activates)
   TCR activates NCK [1, 2, 3, 4].
- AKT: level 1 if S_96 = 1 or S_47 = 1; otherwise 0
   inputs: PDPK1 (activates), PIP3 (activates), vpr (inhibits), PPP2R4_PP2A (inhibits)
   PIP3 activates AKT [1, 4, 5]. PDPK1 activates AKT [1, 4, 5, 6, 7]. PPP2R4_PP2A inhibits AKT [1, 2, 3]. Vpr inhibits AKT [1, 8, 9].
- ZAP70: level 1 if S_44 = 1 and S_24 = 1 or S_121 = 1 and S_123 = 1; otherwise 0
   inputs: LCK (activates), CBL (inhibits), gp120 (activates), PTPN6_SHP1 (inhibits), ABL (activates), TCR (activates)
   ZAP70 is positively regulated under ABL and TCR, while a negative regulation from CBL occurs [1, 2, 3]. gp120 in conjunction with LCK positively regulate ZAP70 [1, 8]. PTPN6_SHP2 negatively regulates ZAP70 [1, 4, 5]. CBL independently negatively regulates ZAP70 [1, 6, 7].
- GaiGby: level 1 if S_63 = 1 and S_112 = 1 and not (S_94 = 1); otherwise 0
   inputs: GRK (activates), CCR5_CXCR4 (activates), B_arrestin (inhibits)
   CCR5_CXCR4 in conjuction with GRK positively regulate GaiGby, while B_arrestin inhibits GaiGby [1, 2, 3, 4, 5, 6, 7].
- NFAT: level 1 if S_54 = 1 or S_95 = 1; otherwise 0
   inputs: GSK3 (inhibits), PXN (activates), CaN (activates)
   CaN positively regulates NFAT [1, 2, 3]. PXN positively regulates NFAT [1, 4]. GSK inhibits NFAT [1, 5].
- CBL: level 1 if S_37 = 1 or S_120 = 1; otherwise 0
   inputs: ZAP70 (activates), PTEN (activates)
   ZAP70 positively regulates CBL [1, 2, 3, 4]. PTEN positively regulates CBL [1, 5].
- WASP: level 1 if S_13 = 1 and S_35 = 1 and S_116 = 1; otherwise 0
   inputs: CDC42 (activates), NCK (activates), LCP2_SLP76 (activates), nef (inhibits)
   CDC42 in conjunction with LCP2_SLP76 and NCK positively regulate WASP [1, 2]. Nef inhibits WASP [1, 3].
- nef: level 1 if S_116 = 1 or S_119 = 1; otherwise 0
   inputs: PKA (activates), LCP2_SLP76 (activates)
   LCP2_SLP76 positively regulates nef [1, 2]. PKA positively regulates nef [1, 3].
- gp120: level 1 if S_19 = 1 or S_17 = 1 or S_8 = 1; otherwise 0
   inputs: ITK (activates), MAPK14_p38 (activates), CD45 (activates)
   CD45 positively regulates gp120 [1, 2, 3]. MAPK14_p38 positively regulates gp120 [1, 4, 5]. ITK positively regulates gp120 [1, 6].
- FYN: level 1 if S_44 = 1 or S_121 = 1 and S_24 = 1 or S_17 = 1 and S_24 = 1; otherwise 0
   inputs: LCK (activates), CBL (inhibits), gp120 (activates), SIT1 (inhibits), PTPN11_SHP2 (inhibits), gp41 (inhibits), nef (inhibits), CD45 (activates), TCR (activates)
   LCK in conjunction with CD45 positively regulates FYN [1, 2]. LCK in conjunction with TCR activates FYN [1, 3, 4]. gp120 positively regulates FYN [1, 8, 9, 10]. SIT1 in conjunction with PTPN11_SHP2 negatively regulate FYN [1, 5, 6]. CBL negatively regulates FYN [1, 7]. Gp41 negatively regulates FYN [1, 9]. Nef inhibits FYN [1, 11, 12, 13].
- Rik: level 1 if S_74 = 1 and S_24 = 1; otherwise 0
   inputs: LCK (activates), CD28 (activates)
   CD28 in conjunction with LCK positively regulate Rik [1, 2, 3, 4].
- PIP3: level 1 if S_77 = 1 and S_67 = 1; otherwise 0
   inputs: PI3K (activates), PIP2 (activates)
   PI3K in conjunction with PIP2 positively regulate PIP3 [1, 2, 3].
- AC: level 1 if S_125 = 1; otherwise 0
   inputs: Gai (inhibits), gp41 (activates)
   Gai inhibits AC [1, 2, 3, 4]. gp41 activates AC [1, 5, 6].
- DGK: level 1 if S_121 = 1; otherwise 0
   inputs: TCR (activates)
   TCR activates DGK [1, 2].
- MAP3K1_Mlk3: level 1 if S_13 = 1 or S_6 = 1 or S_131 = 1; otherwise 0
   inputs: CDC42 (activates), RAC (activates), MAP4K1_Hpk1 (activates)
   MAP4K1_Hpk1 positively regulates MAP3K1_Mlk3 [1, 2]. Cdc42 positively regulates MAP3K1_Mlk3 [1, 3]. RAC activates MAP3K1_Mlk3 [1, 4].
- PRKCZPar3Tiam1: level 1 if S_13 = 1; otherwise 0
   inputs: CDC42 (activates)
   CDC42 positively regulates pRKCZPar3Tiam1 [1, 2]
- PRKCZ: level 1 if S_47 = 1 or S_29 = 1; otherwise 0
   inputs: PIP3 (activates), gp41 (inhibits), gp160 (activates)
   PIP3 positively regulates PRKCZ [1, 2]. Gp160 positively regulates PRKCZ [1, 3]. Gp41 inhibits PRKCZ [1, 4].
- PXN: level 1 if S_4 = 1 or S_8 = 1 and S_126 = 1 or S_126 = 1; otherwise 0
   inputs: Src (activates), MAPK14_p38 (activates), MAPK8_JNK (activates)
   MAPK14_p38 in conjunction with MAPK8_JNK positively regulate PXN [1, 2]. MAPK8_JNK independently positively regulates PXN [1, 3]. Src positively regulates PXN [1, 4].
- Ca2: level 1 if S_66 = 1; otherwise 0
   inputs: IP3 (activates)
   IP3 positively regulates Ca2+ [1, 2].
- IKB: level 1 if S_16 = 1 or S_83 = 1 and S_78 = 1; otherwise 0
   inputs: Ikkb_Ikky_Ikka (activates), vpu (activates), IKBNFKB (activates)
   IKBNFKB in conjunction with Ikkb_Ikky_Ikka positively regulate IKB [1, 2]. vpu inhibits IKB [1, 3, 4, 5].
- PTK2: level 1 if S_44 = 1 and S_87 = 1 or S_4 = 1 or S_69 = 1; otherwise 0
   inputs: Src (activates), tat (activates), gp120 (activates), CD4 (activates), PTEN (inhibits)
   Src activates PTK2 [1, 2, 3, 4, 5]. PTEN inhibits PTK2 [1, 6]. CD4 in conjunction with gp120 positively regulate PTK2 [1, 7, 8]. Tat activates PTK2 [1, 9, 10].
- PTPN11_SHP2: level 1 if S_117 = 1 or S_22 = 1 or S_88 = 1; otherwise 0
   inputs: GAB2 (activates), PDCD1_PD1 (activates), CTLA4 (activates)
   GAB2 positively regulates PTPN11_SHP2 [1, 2]. PDCD1_PD1 positively regulates PTPN11_SHP2 [1, 3, 4, 5]. CTLA4 positively regulates PTPN11_SHP2 [1, 6, 7, 8].
- SIT1: level 1 if S_24 = 1 or S_45 = 1; otherwise 0
   inputs: LCK (activates), FYN (activates)
   FYN positively regulates SIT1 [1, 2]. LCK positively regulates SIT1 [1, 2].
- p6: level 1 if S_76 = 1; otherwise 0
   inputs: MAPK1_3_Erk (activates)
   MAPK1_3_Erk positively regulates p6 [1, 2].
- VAV3: level 1 if S_28 = 1 or S_19 = 1 and S_90 = 1 or S_43 = 1; otherwise 0
   inputs: ITK (activates), nef (activates), LAT (activates), SH3BP2 (activates)
   SH3BP2 activates VAV3 [1, 2]. ITK in conjunction with LAT positively regulate VAV3 [1, 3]. Nef activates VAV3 [1, 4].
- CYC1: level 1 if not (S_103 = 1); otherwise 0
   inputs: GSK3 (inhibits)
   Gs3k inhibits cyc1 [1, 2]
- CCR5_CXCR4: level 1 if S_125 = 1 or S_40 = 1 or S_44 = 1; otherwise 0
   inputs: Chemokine (activates), tat (inhibits), gp120 (activates), nef (inhibits), gp41 (activates)
   Chemokine activates CCR5_CXCR4 [1, 2, 3]. Gp120 activates CCR5_CXCR4 [1, 4, 5]. Gp41 activates CCR5_CXCR4 [1, 6]. Nef inhibits CCR5_CXCR4 [1, 7]. Tat inhibits CCR5_CXCR4 [1, 8, 9].
- NCF1: level 1 if S_11 = 1; otherwise 0
   inputs: PKCB_D (activates)
   PKCB_D activates NCF1 [1, 2].
- PLCy1: level 1 if S_37 = 1 and S_116 = 1 and S_122 = 1 and S_90 = 1 and S_46 = 1 and not (S_41 = 1) or S_90 = 1 or S_44 = 1 and S_24 = 1 or S_69 = 1 or S_116 = 1 and S_19 = 1 and S_122 = 1 and S_37 = 1 and S_90 = 1 and not (S_41 = 1); otherwise 0
   inputs: LCK (activates), ITK (activates), CBL (inhibits), gp120 (activates), tat (activates), LCP2_SLP76 (activates), VAV1 (activates), ZAP70 (activates), LAT (activates), Rik (activates)
   LAT activates PLCy1 [1, 2, 3]. Tat positively regulates PLCy1 [1, 7, 8]. Gp120 in conjunction with LCK positively regulates PLCy1 [1, 6]. LAT and LCP2_SLP76, ZAP70, VAV1, ITK all positively regulates PLCy1 in conjnction, while CBL negatively regulates PLCy1 [1, 4, 5]. LAT and LCP2_SLP76, ZAP70, VAV1, Rik all positively regulates PLCy1 in conjnction, while CBL negatively regulates PLCy1 [1, 4, 5].
- IP3: level 1 if S_65 = 1 and S_67 = 1 or S_128 = 1 and S_67 = 1 or S_43 = 1; otherwise 0
   inputs: PLCB (activates), PLCy1 (activates), PIP2 (activates), nef (activates)
   PIP2 in conjunction with PLCy1 positively regulates IP3 [1, 2, 3]. PIP2 in conjunction with PLCB positively regulates IP3 [1, 4, 5]. Nef activates IP3 [1, 6].
- PIP2: level 1 if S_47 = 1 and S_120 = 1; otherwise 0
   inputs: PIP3 (activates), PTEN (activates)
   PIP3 in conjunction with PTEN positively regulate PIP2 [1, 2, 3, 4].
- Ccblp: level 1 if S_45 = 1; otherwise 0
   inputs: FYN (activates)
   FYN positively regulates Ccblp [1, 2, 3, 4, 5].
- tat: level 1 if S_53 = 1 or S_56 = 1 or S_21 = 1 or S_43 = 1; otherwise 0
   inputs: PKCth (activates), PRKCZ (activates), nef (activates), IKB (activates), NFAT (inhibits)
   Nef activates tat [1, 2]. IKB activates tat [1, 3]. PRKCZ activates tat [1, 5, 6, 7]. PKCth activates tat [1, 5, 6, 7]. NFAT inhibits tat [1, 4].
- RASGRP2: level 1 if S_127 = 1 and S_11 = 1 or S_55 = 1 and S_127 = 1; otherwise 0
   inputs: PKCB_D (activates), Ca2 (activates), DAG (activates)
   Ca2+ in conjunction with DAG positively regulate RASGRP2 [1, 2]. PKCB_D in conjunction with DAG positively regulate RASGRP2 [1, 3, 4, 5].
- RHOA: level 1 if S_122 = 1; otherwise 0
   inputs: VAV1 (activates)
   VAV1 positively regulates RHOA [1, 2, 3].
- CD28: level 1 if not (S_125 = 1 or S_104 = 1 or S_43 = 1); otherwise 0
   inputs: gp41 (inhibits), nef (inhibits), vpr (inhibits)
   Gp41 inhibits CD28 [1, 2]. Nef inhibits CD28 [1, 3]. Vpr inhibits CD28 [1, 4].
- Gai: level 1 if S_38 = 1; otherwise 0
   inputs: GaiGby (activates)
   GaiGby positively regulates Gai [1, 2, 3].
- MAPK1_3_Erk: level 1 if S_12 = 1 or S_53 = 1; otherwise 0
   inputs: PRKCZ (activates), MAP2K1_2_MEK1_2 (activates)
   MAP2K1_2_MEK1_2 activates MAPK1_3_Erk [1, 2, 3]. PRKCZ activates MAPK1_3_Erk [1,4, 5, 6].
- PI3K: level 1 if S_24 = 1 and not (S_134 = 1 or S_124 = 1) or S_74 = 1 and not (S_58 = 1 or S_41 = 1) or S_73 = 1 or S_29 = 1 and S_24 = 1 and S_87 = 1 or S_90 = 1 or S_4 = 1 and not (S_134 = 1 or S_124 = 1) or S_86 = 1 or S_69 = 1 or S_43 = 1 and S_4 = 1 and S_37 = 1; otherwise 0
   inputs: Src (activates), CD4 (activates), tat (activates), Gby (activates), PTPN6_SHP1 (inhibits), nef (activates), LAT (activates), ICOS (activates), gp160 (activates), CD28 (activates), LCK (activates), CBL (inhibits), CBLB (inhibits), PTPN11_SHP2 (inhibits), ZAP70 (activates)
   ICOS positively regulates Pi3K [1, 2, 3]. LAT positively regulates PI3K [1, 3, 4]. Gby positively regulates PI3K [1, 15]. Tat positively regulates PI3K [1, 20]. LCK positively regulates PI3K while either CBLB or PTPN6_SHP1 negatively regulate PI3K [1, 5, 6, 7]. CD28 positively regulates PI3K while either CBL or PTPN11_SHP2 negatively regulate PI3K [1, 8, 9, 10, 11, 12]. Src positively regulates PI3K while either CBLB or PTPN6_SHP1 negatively regulate PI3K [1, 5, 6, 7, 13, 14]. gp160 in conjunction with CD4 and LCK positively regulate PI3K [1, 16, 17]. Nef in conjunctio
- JAK3: level 1 if S_63 = 1; otherwise 0
   inputs: CCR5_CXCR4 (activates)
   CCR5_CXCR4 positively regulates JAK3 [1, 2, 3, 4].
- FOS: level 1 if S_76 = 1; otherwise 0
   inputs: MAPK1_3_Erk (activates)
   MAPK1_3_Erk positively regulates FOS [1, 2, 3].
- GRAP2_GADS: level 1 if S_74 = 1 or S_90 = 1; otherwise 0
   inputs: LAT (activates), CD28 (activates)
   LAT activates GRAP2_GADS [1, 2, 3]. CD28 actvates GRAP2_GADS [1, 4].
- Ikkb_Ikky_Ikka: level 1 if S_43 = 1 or S_113 = 1 or S_84 = 1 and S_100 = 1; otherwise 0
   inputs: MAP3K7_TAK1 (activates), MAP3K14_NIK (activates), CARMA1BCL10MALT1 (activates), nef (activates)
   CARMA1BCL10MALT1 in conjunction with MAP3K7_TAK1 activates Ikkb_Ikky_Ikka [1, 2, 3]. MAP3K14_NIK positively regulatese Ikkb_Ikky_Ikka [1, 4, 5]. Nef activates Ikkb_Ikky_Ikka [1, 6].
- CARMA1BCL10MALT1: level 1 if S_21 = 1; otherwise 0
   inputs: PKCth (activates)
   PKCth positively regulates CARMA1BCL10MALT1 [1, 2, 3, 4].
- Gby: level 1 if S_38 = 1; otherwise 0
   inputs: GaiGby (activates)
   GaiGby positively regulates Gby [1, 2, 3].
- CD4: level 1 if S_29 = 1 or S_99 = 1; otherwise 0
   inputs: vif (activates), vpu (inhibits), gp120 (inhibits), nef (inhibits), vpr (inhibits), gp160 (dual effect)
   Gp160 positively regulates CD4 [1, 3]. Vif positively regulates CD4 [1, 12]. Gp160 inhibits CD4 [1, 2]. Gp120 inhibits CD4 [1, 4, 5, 6]. Nef inhibits CD4 [1, 7]. Vpr inhibits CD4 [1, 8]. Vpu inhibits CD4 [1, 9, 10, 11].
- CTLA4: level 1 if S_104 = 1; otherwise 0
   inputs: vpr (activates)
   Vpr positively regulates CTLA4 [1, 2, 3].
- PAK: level 1 if S_35 = 1 or S_6 = 1 and S_13 = 1 or S_43 = 1; otherwise 0
   inputs: RAC (activates), CDC42 (activates), NCK (activates), nef (activates)
   NCK activates PAK [1, 2]. CDC42 in conjuction with RAC positively regulate PAK [1, 3]. Nef activates PAK [1, 4, 5].
- LAT: level 1 if S_37 = 1 or S_44 = 1 and S_24 = 1; otherwise 0
   inputs: LCK (activates), gp120 (activates), ZAP70 (activates)
   ZAP70 activates LAT [1, 2]. Gp120 in conjunction with LCK positively regulate LAT [1, 3, 4].
- Sre: level 1 if S_6 = 1 or S_13 = 1; otherwise 0
   inputs: RAC (activates), CDC42 (activates)
   RAC activates Sre [1, 2, 3]. CDC42 activates Sre [1, 2].
- PPP2R4_PP2A: level 1 if S_88 = 1; otherwise 0
   inputs: CTLA4 (activates)
   CTLA4 positively regulates ppp2r4_pp2a [1, 2, 3].
- MAP3K8_COT: level 1 if S_36 = 1; otherwise 0
   inputs: AKT (activates)
   AKT activates MAP3K8_COT [1, 2].
- B_arrestin: level 1 if S_3 = 1; otherwise 0
   inputs: protease (activates)
   Protease positively regulates B_arrestin [1, 2].
- CaN: level 1 if S_101 = 1; otherwise 0
   inputs: Cam (activates)
   Cam positively regulates CaN [1, 2].
- PDPK1: level 1 if S_47 = 1; otherwise 0
   inputs: PIP3 (activates)
   Pip3 positively regulates PDPK1 [1, 2, 3].
- CTNNB1_bcat: level 1 if not (S_16 = 1 or S_103 = 1); otherwise 0
   inputs: GSK3 (inhibits), vpu (inhibits)
   Gs3k inhibits CTNNB1_bcat [1, 2]. vpu inhibits CTNNB1_bcat [1, 3].
- NOX4: level 1 if S_64 = 1; otherwise 0
   inputs: NCF1 (activates)
   NCF1 positively regulates NOX4 [1, 2, 3, 4].
- vif: level 1 if S_76 = 1; otherwise 0
   inputs: MAPK1_3_Erk (activates), PKA (inhibits)
   MAPK1_3_Erk positively regulates vif [1, 2]. PKA negatively regulates vif [1, 3].
- MAP3K7_TAK1: level 1 if S_21 = 1 or S_131 = 1 or S_125 = 1 or S_21 = 1; otherwise 0
   inputs: PKCth (activates), MAP4K1_Hpk1 (activates), gp41 (activates)
   PKCth positively regulates MAP3K7_TAK1 [1, 2, 3]. MAP4K1_Hpk1 positively regulates MAP3K7_TAK1 [1, 4]. Gp41 positively regulates MAP3K7_TAK1 [1, 5].
- Cam: level 1 if S_55 = 1; otherwise 0
   inputs: Ca2 (activates)
   Ca2+ positively regulates Cam [1, 2].
- RAF: level 1 if S_23 = 1 or S_44 = 1 and S_24 = 1 and S_87 = 1 or S_43 = 1; otherwise 0
   inputs: LCK (activates), gp120 (activates), CD4 (activates), RAS (activates), nef (activates)
   RAS activates RAF [1, 2, 3]. CD4 in conjunction with gp120 and LCK positively regulate RAF [1, 4]. Nef activates RAF [1, 5]
- GSK3: level 1 if not (S_36 = 1); otherwise 0
   inputs: AKT (inhibits)
   AKT inhibits gsk3 [1, 2, 3].
- vpr: level 1 if S_119 = 1; otherwise 0
   inputs: PKA (activates)
   PKA positively regulates vpr [1, 2].
- GRB2: level 1 if S_90 = 1 or S_136 = 1 or S_74 = 1; otherwise 0
   inputs: SHC (activates), tat (inhibits), LAT (activates), CD28 (activates)
   LAT activates GRB2 [1, 2]. CD28 activates GRB2 [1, 3]. SHC activates GRB2 [1, 4, 5]. Tat inhibits GRB2 [1, 6].
- MAP3K1_Mekk1: level 1 if S_6 = 1 or S_131 = 1 or S_13 = 1; otherwise 0
   inputs: RAC (activates), CDC42 (activates), MAP4K1_Hpk1 (activates)
   CDC42 positively regulates MAP3K1_Mekk1 [1, 2, 3]. MAP4K1_Hpk1 positively regulates MAP3K1_Mekk1 [1, 4]. REC positively regulates MAP3K1_Mekk1 [1, 5, 6, 7].
- MAP2K4_Mkk4: level 1 if S_100 = 1 or S_51 = 1 or S_106 = 1; otherwise 0
   inputs: MAP3K7_TAK1 (activates), MAP3K1_Mekk1 (activates), MAP3K1_Mlk3 (activates)
   MAP3K1_Mekk1 positively regulates MAP2K4_Mkk4 [1, 2]. MAP3K1_Mlk3 positively regulates MAP2K4_Mkk4 [1, 3]. MAP3K7_TAK1 positively regulates MAP2K4_Mkk4 [1, 4, 5, 6].
- API: level 1 if S_111 = 1 and S_80 = 1; otherwise 0
   inputs: FOS (activates), JUN (activates), MAP4K1_Hpk1 (inhibits)
   FOS in conjunction with JUN positively regulate API [1, 2]. MAP4K1_Hpk1 inhibits API [1, 3].
- JUN: level 1 if S_126 = 1; otherwise 0
   inputs: MAPK8_JNK (activates)
   MAPK3_JNK positively regulates JUN [1, 2]
- GRK: level 1 if S_85 = 1; otherwise 0
   inputs: GRKL (activates), Cam (inhibits)
   GRKL activates GRK [1, 2, 3]. Cam inhibits GRK [1, 2, 3].
- MAP3K14_NIK: level 1 if S_69 = 1 or S_93 = 1; otherwise 0
   inputs: tat (activates), MAP3K8_COT (activates)
   MAP3K8_COT activates MAP3K14_NIK [1, 2, 3]. Tat activates MAP3K14_NIK [1, 4].
- matrix: level 1 if S_76 = 1 or S_89 = 1 or S_53 = 1 or S_21 = 1 or S_11 = 1 or S_43 = 1; otherwise 0
   inputs: PKCth (activates), PKCB_D (activates), MAPK1_3_Erk (activates), PRKCZ (activates), PAK (activates), nef (activates)
   MAPK1_3_Erk activates matrix [1, 2]. PAK activates matrix [1, 3]. Nef activates matrix [1, 3]. PKCth activates matrix [1, 3, 4, 5]. PRKCZ activates matrix [1, 3, 4, 5]. PKCB_D activates matrix [1, 3, 4, 5].
- PTK2B_Pyk2: level 1 if S_45 = 1 or S_4 = 1; otherwise 0
   inputs: Src (activates), FYN (activates)
   PTK2B_Pyk2 is positively, independently regulated by both FYN and Src [1, 2, 3, 4, 5].
- LCP2_SLP76: level 1 if S_37 = 1 and S_82 = 1 or S_44 = 1 and S_24 = 1; otherwise 0
   inputs: GAB2 (inhibits), LCK (activates), gp120 (activates), GRAP2_GADS (activates), ZAP70 (activates)
   ZAP70 in conjunction with GRAP2_GADS positively regulate, while GAB2 negatively regulates LCP2_SLP76 [1, 2, 3, 4]. Gp120 in conjunction with LCK positively regulate LCP2_SLP76 [1, 5].
- GAB2: level 1 if S_82 = 1 and S_37 = 1 and S_90 = 1 or S_105 = 1 and S_37 = 1 and S_90 = 1; otherwise 0
   inputs: GRB2 (activates), GRAP2_GADS (activates), ZAP70 (activates), LAT (activates)
   ZAP70 and LAT in conjunction with either GRAP2_GADS or GRB2 positively regulates GAB2 [1, 2, 3].
- SOS: level 1 if S_105 = 1 or S_135 = 1; otherwise 0
   inputs: RASGRP1 (activates), GRB2 (activates)
   RASGRP1 positively regulates SOS [1, 2]. GRB2 positively regulates SOS [1, 3].
- PKA: level 1 if S_34 = 1; otherwise 0
   inputs: cAMP (activates)
   CAMP positively regulates PKA [1, 2, 3, 4].
- PTEN: level 1 if S_71 = 1 or S_69 = 1 or S_134 = 1; otherwise 0
   inputs: RHOA (activates), tat (activates), CBLB (activates)
   RHOA activates PTEN [1, 2, 3, 4, 5]. CBLB activates PTEN [1, 6]. Tat activates PTEN [1, 7, 8].
- TCR: level 1 if S_133 = 1 or S_49 = 1 or S_45 = 1 and S_24 = 1; otherwise 0
   inputs: antigen (activates), nucleocapsid (activates), LCK (activates), FYN (activates), CBL (inhibits), capsid (inhibits), PTPN6_SHP1 (inhibits), gp41 (inhibits)
   antigen positively regulates TCR [1, 2]. LCK in conjunction with FYN positively regulate TCR [1, 3, 4, 5]. Nucleocapsid positively regualtes TCR [1, 8]. CBL negatively regulates TCR [1, 2]. PTPN6_SHP2 negatively regulates TCR [1, 6]. Gp41 negatively regualtes TCR [1, 7]. Capsid negatively regulates TCR [1, 9].
- VAV1: level 1 if S_19 = 1 and S_90 = 1 or S_43 = 1 or S_74 = 1 or S_37 = 1 and S_28 = 1; otherwise 0
   inputs: ITK (activates), ZAP70 (activates), nef (activates), LAT (activates), SH3BP2 (activates), CD28 (activates)
   nef positively regulates VAV1 [1, 7]. CD28 positively regulates VAV1 [1, 2]. ZAP70 in conjunction with SH3BP2 positively regulate VAV1 [1, 3, 4, 5]. ITK in conjunction with LAT positively regulate VAV1 [1, 6].
- ABL: level 1 if S_24 = 1 or S_45 = 1; otherwise 0
   inputs: LCK (activates), FYN (activates)
   Fyn positively regulates ABL. LCK positively regulates ABL.
- PTPN6_SHP1: level 1 if S_22 = 1 or S_88 = 1 or S_24 = 1; otherwise 0
   inputs: LCK (activates), MAPK1_3_Erk (inhibits), PDCD1_PD1 (activates), CTLA4 (activates)
   PDCD1_PD1 positively regulates PTPN6_SHP1 [1, 4, 5, 6]. CTLA4 positively regulates PTPN6_SHP1 [1, 7]. LCK positively regulates PTPN6_SHP1, while MAPK1_3_Erk negatively regulates PTPN6_SHP1 [1, 2, 3].
- MAPK8_JNK: level 1 if S_137 = 1 or S_106 = 1 or S_109 = 1; otherwise 0
   inputs: MAP3K1_Mekk1 (activates), MAP2K4_Mkk4 (activates), MAP2K7_MKK7 (activates)
   MAP2K4_Mkk4 activates MAPK8_JNK [1, 2, 3]. MAP3K1_Mekk1 activates MAPK8_JNK [1, 2]. MAP2K7_Mkk7 activates MAPK8_JNK [1, 4].
- DAG: level 1 if S_65 = 1 and S_67 = 1 or S_128 = 1 and S_67 = 1; otherwise 0
   inputs: PLCB (activates), DGK (inhibits), PLCy1 (activates), PIP2 (activates)
   PIP2 in conjunction with PLCy1 positively regulate DAG [1, 2, 3]. PIP2 in conjunction with PLCB positively regulate DAG [1, 2, 3]. DGK inhibits DAG [1, 4, 5].
- PLCB: level 1 if S_86 = 1 or S_69 = 1; otherwise 0
   inputs: tat (activates), Gby (activates), gp160 (inhibits)
   Gby positively regulates PLCB [1, 2]. Tat positively regulates PLCB [1, 4, 5]. Gp160 inhibits PLCB [1, 3].
- in: level 1 if not (S_31 = 1); otherwise 0
   inputs: CDKN1A_p21 (inhibits)
   CDKN1A negatively regulates in [1, 2].
- FOXO3: level 1 if not (S_36 = 1); otherwise 0
   inputs: AKT (inhibits)
   AKT inhibits fkhr [1, 2].
- MAP4K1_Hpk1: level 1 if S_82 = 1 or S_90 = 1 or S_32 = 1 and S_81 = 1 or S_115 = 1 and S_107 = 1 and S_32 = 1 and S_54 = 1 and S_81 = 1; otherwise 0
   inputs: BCAR1 (activates), CRK (activates), PXN (activates), PTK2B_Pyk2 (activates), CRKL (activates), GRAP2_GADS (activates), LAT (activates)
   LAT positively regulates MAP4K1_Hpk1 [1, 2]. CRK in conjunction with CRKL positively regulate MAP4K1_Hpk1 [1, 3, 4, 5]. BCAR1 in conjunction with CRK, CRKL, PXN, and PTK2B_Pyk2 positively regulate MAP4K1_Hpk1 [1, 6, 7, 8]. GRAP2_GADS positively regulates MAP4K1_Hpk1 [1, 9].
- ROCK: level 1 if S_71 = 1; otherwise 0
   inputs: RHOA (activates)
   RHOA positively regulates ROCK [1, 2, 3].
- nucleocapsid: level 1 if S_18 = 1; otherwise 0
   inputs: DLGH1 (activates)
   DLGH1 positively regulates nucleocapsid [1, 2, 3, 4].
- CBLB: level 1 if S_43 = 1 and S_24 = 1 or S_88 = 1 or S_37 = 1; otherwise 0
   inputs: LCK (activates), nef (activates), ZAP70 (activates), CTLA4 (activates), CD28 (inhibits)
   CTLA positvely regulates CBLB [1, 2]. ZAP70 positively regulates CBLB [1, 4, 5]. Nef in conjunction with LCK positively regulate CBLB [1, 6]. CD28 negatively regulates CBLB [1, 3].
- RASGRP1: level 1 if S_127 = 1 and S_21 = 1; otherwise 0
   inputs: PKCth (activates), DAG (activates)
   DAG in conjunction with PKCth positively regulate RASGRP1 [1, 2, 3, 4]
- SHC: level 1 if S_121 = 1 or S_4 = 1 or S_69 = 1; otherwise 0
   inputs: Src (activates), tat (activates), TCR (activates)
   TCR activates SHC [1, 2]. Src activates SHC [1, 3]. Tat activates SHC [1, 4, 5].
- MAP2K7_MKK7: level 1 if S_100 = 1; otherwise 0
   inputs: MAP3K7_TAK1 (activates)
   MAP3K7_TAK1 positively regulates MAP2K7_MKK7 [1, 2, 3, 4].
- NFKB: level 1 if S_83 = 1 and S_78 = 1 or S_3 = 1 and S_78 = 1; otherwise 0
   inputs: Ikkb_Ikky_Ikka (activates), vpu (inhibits), protease (activates), IKBNFKB (activates), vpr (inhibits)
   IKBNFKB in conjunction with Ikkb_Ikky_Ikka positively regulate NFKB [1, 2, 3]. Protease and IKBNFKB positively regulate NFKB [1, 9]. Vpr inhibits NFKB [1, 4, 5]. Vpu inhibits NFKB [1, 6, 7, 8].